aldose 1-epimerase
KEGG ortholog K01785
Symbol: galM, GALM
EC: 5.1.3.3

[Reactions catalysed]
* alpha-D-Glucose <=> beta-D-Glucose (R01602)
* D-Galactose <=> alpha-D-Galactose (R10619)

[Pathways]
* Glycolysis / Gluconeogenesis (map00010)
* Galactose metabolism (map00052)
* Metabolic pathways (map01100)
* Biosynthesis of secondary metabolites (map01110)
* Microbial metabolism in diverse environments (map01120)

[Modules]
* Galactose degradation, Leloir pathway, galactose => alpha-D-glucose-1P (M00632)

[Diseases]
* Galactosemia (H00070)

[Functional classification]
* Enzymes > 5. Isomerases > 5.1  Racemases and epimerases > 5.1.3  Acting on carbohydrates and derivatives > 5.1.3.3  aldose 1-epimerase

[Genes in model organisms]
* Homo sapiens (human): GALM
* Mus musculus (house mouse): Galm
* Drosophila melanogaster (fruit fly): CG10467, CG10996, CG32444, CG32445, CG4988
* Caenorhabditis elegans (nematode): C01B4.6, Y19D10A.16
* Saccharomyces cerevisiae (budding yeast): GAL10
* Arabidopsis thaliana (thale cress): AT3G01260, AT3G17940, AT3G47800, AT5G15140
* Escherichia coli K-12 MG1655: galM, yihR
* Bacillus subtilis subsp. subtilis 168: yoxA
* Rattus norvegicus (rat): Galm
* Danio rerio (zebrafish): galm
* Schizosaccharomyces pombe (fission yeast): gal10
* Oryza sativa japonica (Japanese rice): 4329753, 4332976, 4336037, 4336039, 4346383, 4348138

[Cross-references]
* COG: COG2017
* GO: 0004034

[References]
* Timson DJ and Reece RJ. Identification and characterisation of human aldose 1-epimerase. FEBS Lett 543:21-4 (2003) doi:10.1016/S0014-5793(03)00364-8
* Majumdar S et al. UDPgalactose 4-epimerase from Saccharomyces cerevisiae. A bifunctional enzyme with aldose 1-epimerase activity. Eur J Biochem 271:753-9 (2004) doi:10.1111/j.1432-1033.2003.03974.x
* Duez C et al. Characterization of the proteins encoded by the Bacillus subtilis yoxA-dacC operon. FEMS Microbiol Lett 300:42-7 (2009) doi:10.1111/j.1574-6968.2009.01761.x
